Reaction: H2O + P1,P3-Bis(5'-adenosyl) triphosphate <-> ADP + AMP (SABIO-RK)
Pathways: Metabolic pathways; Purine metabolism
KEGG Reaction: R00187
MetaNetX Reaction: MNXR96340
Rhea Reaction: 13894
MetaCyc Reaction: BIS5-ADENOSYL-TRIPHOSPHATASE-RXN

Homo sapiens: nucleoside-triphosphate diphosphatase (EC 3.1.4.1 3.6.1.9), ENPP1 (P22413). Source: Hydrolysis of diadenosine polyphosphates by nucleotide pyrophosphatases/phosphodiesterases (PMID 12846830).
  P1,P3-Bis(5'-adenosyl) triphosphate + H2O => AMP + ADP; rate law Michaelis-Menten; recombinant; pH 8.5, 37 °C; Vmax 4.3e-07 ± 1.883e-07 mol s^-1 g^-1, Km(P1,P3-Bis(5'-adenosyl) triphosphate) 5.1e-06 ± 3.6e-06 M, concentration(P1,P3-Bis(5'-adenosyl) triphosphate) 1e-06 to 0.0004 M
Homo sapiens: nucleoside-triphosphate diphosphatase (EC 3.1.4.1 3.6.1.9), ENPP2 (Q13822). Source: Hydrolysis of diadenosine polyphosphates by nucleotide pyrophosphatases/phosphodiesterases (PMID 12846830).
  H2O + P1,P3-Bis(5'-adenosyl) triphosphate => ADP + AMP; rate law Michaelis-Menten; recombinant; pH 9, 37 °C; Vmax 1.433e-07 ± 1.333e-08 M s^-1, Km(P1,P3-Bis(5'-adenosyl) triphosphate) 8e-06 ± 5e-07 M, concentration(P1,P3-Bis(5'-adenosyl) triphosphate) 1e-06 to 0.0004 M
Homo sapiens: bis(5'-adenosyl)-triphosphatase (EC 3.6.1.29), FHIT (P49789). Source: The mechanism of action of the fragile histidine triad, Fhit: isolation of a covalent adenylyl enzyme and chemical rescue of H96G-Fhit (PMID 15182206).
  P1,P3-Bis(5'-adenosyl) triphosphate + H2O => ADP + AMP; rate law Michaelis-Menten; recombinant; pH 7.3, 26.5 °C; kcat/Km(P1,P3-Bis(5'-adenosyl) triphosphate) 1.16e+06 ± 7e+04 M^-1 s^-1, kcat 3.5 ± 0.1 s^-1, Km(P1,P3-Bis(5'-adenosyl) triphosphate) 2.9e-06 ± 2e-07 M
  P1,P3-Bis(5'-adenosyl) triphosphate + H2O => ADP + AMP; activated by Imidazole
Rattus norvegicus: nucleoside-triphosphate diphosphatase (EC 3.1.4.1 3.6.1.9), Enpp3 (P97675). Source: Hydrolysis of diadenosine polyphosphates by nucleotide pyrophosphatases/phosphodiesterases (PMID 12846830).
  P1,P3-Bis(5'-adenosyl) triphosphate + H2O => AMP + ADP; rate law Michaelis-Menten; recombinant; pH 8.5, 37 °C; Km(P1,P3-Bis(5'-adenosyl) triphosphate) 4.95e-05 ± 1.77e-05 M, concentration(P1,P3-Bis(5'-adenosyl) triphosphate) 1e-06 to 0.0004 M, Vmax 2.562e-06 ± 6.933e-07 mol s^-1 g^-1
Saccharomyces cerevisiae: bis(5'-adenosyl)-triphosphatase (EC 3.6.1.29).
  P1,P3-Bis(5'-adenosyl) triphosphate + H2O => ADP + AMP; rate law Competitive inhibition; pH 7.8, 37 °C; concentration(Mg2+) 0.005 M, concentration(P1,P3-Bis(5'-adenosyl) triphosphate) 5e-07 to 2e-05 M, Ki(P1,P4-Bis(5'-adenosyl) tetraphosphate) 1.83e-05 ± 1.6e-06 M, concentration(P1,P4-Bis(5'-adenosyl) tetraphosphate) 1e-05 to 0.001 M, Km(P1,P3-Bis(5'-adenosyl) triphosphate) 5.3e-06 ± 1e-06 M